Organism: Homo sapiens

Subunits
Syntaxin-4 (STX4, UniProt Q12846). Plasma membrane t-SNARE that mediates docking of transport vesicles. Necessary for the translocation of SLC2A4 from intracellular vesicles to the plasma membrane. Together with STXB3 and VAMP2, may also play a role in docking/fusion of intracellular GLUT4-containing vesicles with the cell surface in adipocytes (By similarity). May also play a role in docking of synaptic vesicles at presynaptic active zones.
Vesicle-associated membrane protein 1 (VAMP1, UniProt P23763). Involved in the targeting and/or fusion of transport vesicles to their target membrane.
Vesicle-associated membrane protein 7 (VAMP7, UniProt P51809). Involved in the targeting and/or fusion of transport vesicles to their target membrane during transport of proteins from the early endosome to the lysosome. Required for heterotypic fusion of late endosomes with lysosomes and homotypic lysosomal fusion. Required for calcium regulated lysosomal exocytosis. Involved in the export of chylomicrons from the endoplasmic reticulum to the cis Golgi. Required for exocytosis of mediators during eosinophil and neutrophil degranulation, and target cell killing by natural killer cells. Required for focal exocytosis of late endocytic vesicles during phagosome formation

Enzyme or complex: SNARE complex (STX4, VAMP1, VAMP7)